# SQ-24,798
Type: synthetic organic

Targets:
- Carboxypeptidase B2 (plasma) [CPB2] (inhibitor, inhibition; pKi 8.4; human; PMID 17990866)
- Carboxypeptidase N, polypeptide 1 [CPN1] (inhibitor, inhibition; pKi 8.7; human; PMID 17990866)